MNXR154473: 1-9-Hexadecenoyl-sn-glycerol-3-phosphate O-acyltransferase (C16:1(9Z)) (CoA Substrate)

Reaction: (9Z)-hexadecenoyl-CoA + 1-hexadec-9-enoyl-sn-glycerol 3-phosphate = CoA + 1,2-dihexadec-9-enoyl-sn-glycerol 3-phosphate
Not balanced or not checked.

The same reaction in each source database:
- BiGG AGPATCOA_HDE_HDE_c (1-9-Hexadecenoyl-sn-glycerol-3-phosphate O-acyltransferase (C16:1(9Z)) (CoA Substrate)): Coenzyme A + 1,2-dihexadec-9-enoyl-sn-glycerol 3-phosphate = 1-hexadec-9-enoyl-sn-glycerol 3-phosphate + Hexadecenoyl-CoA (n-C16:1CoA)
